Pathway figure: Proposed pathway for biosynthesis of diazaquinomycin’s side rings
Paper: Diazaquinomycin Biosynthetic Gene Clusters from Marine and Freshwater Actinomycetes. Jana Braesel, et al. J Nat Prod. ;82(4):937-946. PMC6902439, F5

Caption: Proposed pathway for biosynthesis of diazaquinomycin’s side rings. Proposed model to explain the molecular basis for the distinct DAQ derivatives produced by Micromonospora sp. B006 and Streptomyces sp. F001. We hypothesize that DaqNB006 preferentially accepts malonyl-ACP (or malonyl-CoA) and a branched-chain fatty acyl-CoA or acetyl-CoA monomer as substrates, whereas DaqNF001 preferentially accepts malonyl-ACP (or malonyl-CoA) and a straight-chain fatty acyl-CoA monomer. DaqU, which is present only in strain F001 would preferentially accept methylmalonyl-ACP (or methylmalonyl-CoA). CoA, coenzyme A. ACP, acyl carrier protein.
